# Acsm3 (Acyl-coenzyme A synthetase ACSM3, mitochondrial, Q3UNX5), Mus musculus

Lipid metabolism enzyme curated in SwissLipids (SLP:000001206). Curated reactions: 4.

- CoA + ATP + propionate => propionyl-CoA + AMP + diphosphate [RHEA:20374]
- butyrate + ATP + CoA => diphosphate + butanoyl-CoA + AMP [RHEA:46173]
- ATP + isobutanoate + CoA => diphosphate + AMP + isobutanoyl-CoA [RHEA:46177]
- 2-methylbutanoate + CoA + ATP => 2-methylbutanoyl-CoA + diphosphate + AMP [RHEA:46181]